2-Hydroxyphenethylamine
Cavia porcellus, Comparative Toxicogenomics Database, MeSH D015078

Effects on cell and tissue processes:
- 2-Hydroxyphenethylamine results in increased lipid catabolic process, in Adipocytes, White (PMID 10344530)
